SynGO synapse annotation of Cdk16
GO-CAM causal activity model. Organism: Rattus norvegicus.
Rationale: Figure 2, 3: Pctaire1 phosphorylated NSF on serine 569 and reduced its oligomerization. Figure 4a: Pctaire1 (CDK16) was enriched in synaptic vesicle biochemical fractions prepared from rat brain.. Experimental description: Results, Figure 4 legend: "Subcellular fractions of adult rat brain were obtained by differential centrifugation and extraction and subjected to Western blot analysis using various markers of SNARE and synaptic vesicle-associated proteins"

Annotated activities:
1. activity of Cdk16 [cell fractionation, immunodetection assay, qualitative western immunoblotting: PMID 16461345]
   occurs in: synaptic vesicle membrane [PMID 16461345]

Gene products: Cdk16